Timp4 (MGI:MGI:109125)
Organism: Mus musculus
Type: Gene Ontology causal activity model

Annotated activities:
- Timp4 acts causally upstream of or within Notch signaling pathway [direct assay: PMID 23117660]